Organism: Homo sapiens
Source: CellPhoneDB v5

Ligand -> receptor pairs (+ joins subunits):
- WNT7A -> CER1 (ligand-ligand; inhibitory; PMID 10067895)
- WNT7A -> SFRP5 (ligand-ligand; inhibitory; PMID 12775774)
- WNT7A -> SFRP4 (ligand-ligand; inhibitory; PMID 12775774)
- WNT7A -> SFRP1 (ligand-ligand; inhibitory; PMID 12775774)
- WNT7A -> FRZB (ligand-ligand; inhibitory; PMID 12775774)
- WNT7A -> SFRP2 (ligand-ligand; inhibitory; PMID 12775774)
- WNT7A -> WIF1 (ligand-ligand; inhibitory; PMID 12775774)
- WNT9A -> CER1 (ligand-ligand; inhibitory; PMID 10067895)
- WNT9A -> SFRP5 (ligand-ligand; inhibitory; PMID 12775774)
- WNT9A -> SFRP4 (ligand-ligand; inhibitory; PMID 12775774)
- WNT9A -> SFRP1 (ligand-ligand; inhibitory; PMID 12775774)
- WNT9A -> FRZB (ligand-ligand; inhibitory; PMID 12775774)
- WNT9A -> SFRP2 (ligand-ligand; inhibitory; PMID 12775774)
- WNT9A -> WIF1 (ligand-ligand; inhibitory; PMID 12775774)
- WNT9B -> CER1 (ligand-ligand; inhibitory; PMID 10067895)
- WNT9B -> SFRP5 (ligand-ligand; inhibitory; PMID 12775774)
- WNT9B -> SFRP4 (ligand-ligand; inhibitory; PMID 12775774)
- WNT9B -> SFRP1 (ligand-ligand; inhibitory; PMID 12775774)
- WNT9B -> FRZB (ligand-ligand; inhibitory; PMID 12775774)
- WNT9B -> SFRP2 (ligand-ligand; inhibitory; PMID 12775774)
- WNT9B -> WIF1 (ligand-ligand; inhibitory; PMID 12775774)
- DKK1 -> KREMEN1+LRP6 (ligand-receptor; inhibitory; PMID 27524201)
- DKK1 -> KREMEN2+LRP6 (ligand-receptor; inhibitory)
- WNT11 -> CER1 (ligand-ligand; inhibitory; PMID 10067895)
- WNT11 -> SFRP5 (ligand-ligand; inhibitory; PMID 12775774)
- WNT11 -> SFRP4 (ligand-ligand; inhibitory; PMID 12775774)
- WNT11 -> SFRP1 (ligand-ligand; inhibitory; PMID 12775774)
- WNT11 -> FRZB (ligand-ligand; inhibitory; PMID 12775774)
- WNT11 -> SFRP2 (ligand-ligand; inhibitory; PMID 12775774)
- WNT11 -> WIF1 (ligand-ligand; inhibitory; PMID 12775774)
- WNT1 -> CER1 (ligand-ligand; inhibitory; PMID 10067895)
- WNT1 -> SFRP5 (ligand-ligand; inhibitory; PMID 12775774)
- WNT1 -> SFRP4 (ligand-ligand; inhibitory; PMID 12775774)
- WNT1 -> SFRP1 (ligand-ligand; inhibitory; PMID 12775774)
- WNT1 -> FRZB (ligand-ligand; inhibitory; PMID 12775774)
- WNT1 -> SFRP2 (ligand-ligand; inhibitory; PMID 12775774)
- WNT1 -> WIF1 (ligand-ligand; inhibitory; PMID 12775774)
- WNT2 -> CER1 (ligand-ligand; inhibitory; PMID 10067895)
- WNT2 -> SFRP5 (ligand-ligand; inhibitory; PMID 12775774)
- WNT2 -> SFRP4 (ligand-ligand; inhibitory; PMID 12775774)
- WNT2 -> SFRP1 (ligand-ligand; inhibitory; PMID 12775774)
- WNT2 -> FRZB (ligand-ligand; inhibitory; PMID 12775774)
- WNT2 -> SFRP2 (ligand-ligand; inhibitory; PMID 12775774)
- WNT2 -> WIF1 (ligand-ligand; inhibitory; PMID 12775774)
- WNT5A -> CER1 (ligand-ligand; inhibitory; PMID 10067895)
- WNT5A -> SFRP5 (ligand-ligand; inhibitory; PMID 12775774)
- WNT5A -> SFRP4 (ligand-ligand; inhibitory; PMID 12775774)
- WNT5A -> SFRP1 (ligand-ligand; inhibitory; PMID 12775774)
- WNT5A -> FRZB (ligand-ligand; inhibitory; PMID 12775774)
- WNT5A -> SFRP2 (ligand-ligand; inhibitory; PMID 12775774)
- WNT5A -> WIF1 (ligand-ligand; inhibitory; PMID 12775774)
- WNT3 -> CER1 (ligand-ligand; inhibitory; PMID 10067895)
- WNT3 -> SFRP5 (ligand-ligand; inhibitory; PMID 12775774)
- WNT3 -> SFRP4 (ligand-ligand; inhibitory; PMID 12775774)
- WNT3 -> SFRP1 (ligand-ligand; inhibitory; PMID 12775774)
- WNT3 -> FRZB (ligand-ligand; inhibitory; PMID 12775774)
- WNT3 -> SFRP2 (ligand-ligand; inhibitory; PMID 12775774)
- WNT3 -> WIF1 (ligand-ligand; inhibitory; PMID 12775774)
- WNT3A -> CER1 (ligand-ligand; inhibitory; PMID 10067895)
- WNT3A -> SFRP5 (ligand-ligand; inhibitory; PMID 12775774)
- WNT3A -> SFRP4 (ligand-ligand; inhibitory; PMID 12775774)
- WNT3A -> SFRP1 (ligand-ligand; inhibitory; PMID 12775774)
- WNT3A -> FRZB (ligand-ligand; inhibitory; PMID 12775774)
- WNT3A -> SFRP2 (ligand-ligand; inhibitory; PMID 12775774)
- WNT3A -> WIF1 (ligand-ligand; inhibitory; PMID 12775774)
- WNT4 -> CER1 (ligand-ligand; inhibitory; PMID 10067895)
- WNT4 -> SFRP5 (ligand-ligand; inhibitory; PMID 12775774)
- WNT4 -> SFRP4 (ligand-ligand; inhibitory; PMID 12775774)
- WNT4 -> SFRP1 (ligand-ligand; inhibitory; PMID 12775774)
- WNT4 -> FRZB (ligand-ligand; inhibitory; PMID 12775774)
- WNT4 -> SFRP2 (ligand-ligand; inhibitory; PMID 12775774)
- WNT4 -> WIF1 (ligand-ligand; inhibitory; PMID 12775774)
- WNT7B -> CER1 (ligand-ligand; inhibitory; PMID 10067895)
- WNT7B -> SFRP5 (ligand-ligand; inhibitory; PMID 12775774)
- WNT7B -> SFRP4 (ligand-ligand; inhibitory; PMID 12775774)
- WNT7B -> SFRP1 (ligand-ligand; inhibitory; PMID 12775774)
- WNT7B -> FRZB (ligand-ligand; inhibitory; PMID 12775774)
- WNT7B -> SFRP2 (ligand-ligand; inhibitory; PMID 12775774)
- WNT7B -> WIF1 (ligand-ligand; inhibitory; PMID 12775774)
- WNT2B -> CER1 (ligand-ligand; inhibitory; PMID 10067895)
- WNT2B -> SFRP5 (ligand-ligand; inhibitory; PMID 12775774)
- WNT2B -> SFRP4 (ligand-ligand; inhibitory; PMID 12775774)
- WNT2B -> SFRP1 (ligand-ligand; inhibitory; PMID 12775774)
- WNT2B -> FRZB (ligand-ligand; inhibitory; PMID 12775774)
- WNT2B -> SFRP2 (ligand-ligand; inhibitory; PMID 12775774)
- WNT2B -> WIF1 (ligand-ligand; inhibitory; PMID 12775774)
- WNT8B -> CER1 (ligand-ligand; inhibitory; PMID 10067895)
- WNT8B -> SFRP5 (ligand-ligand; inhibitory; PMID 12775774)
- WNT8B -> SFRP4 (ligand-ligand; inhibitory; PMID 12775774)
- WNT8B -> SFRP1 (ligand-ligand; inhibitory; PMID 12775774)
- WNT8B -> FRZB (ligand-ligand; inhibitory; PMID 12775774)
- WNT8B -> SFRP2 (ligand-ligand; inhibitory; PMID 12775774)
- WNT8B -> WIF1 (ligand-ligand; inhibitory; PMID 12775774)
- WNT10A -> FRZB (ligand-ligand; inhibitory; PMID 29979633)
- WNT8A -> CER1 (ligand-ligand; inhibitory; PMID 10067895)
- WNT8A -> SFRP5 (ligand-ligand; inhibitory; PMID 12775774)
- WNT8A -> SFRP4 (ligand-ligand; inhibitory; PMID 12775774)
- WNT8A -> SFRP1 (ligand-ligand; inhibitory; PMID 12775774)
- WNT8A -> FRZB (ligand-ligand; inhibitory; PMID 12775774)
- WNT8A -> SFRP2 (ligand-ligand; inhibitory; PMID 12775774)
- WNT8A -> WIF1 (ligand-ligand; inhibitory; PMID 12775774)
- WNT5B -> CER1 (ligand-ligand; inhibitory; PMID 10067895)
- WNT5B -> SFRP5 (ligand-ligand; inhibitory; PMID 12775774)
- WNT5B -> SFRP4 (ligand-ligand; inhibitory; PMID 12775774)
- WNT5B -> SFRP1 (ligand-ligand; inhibitory; PMID 12775774)
- WNT5B -> FRZB (ligand-ligand; inhibitory; PMID 12775774)
- WNT5B -> SFRP2 (ligand-ligand; inhibitory; PMID 12775774)
- WNT5B -> WIF1 (ligand-ligand; inhibitory; PMID 12775774)
- DKK2 -> KREMEN2+LRP6 (ligand-receptor; inhibitory; PMID 12527209)
- WNT16 -> CER1 (ligand-ligand; inhibitory; PMID 10067895)
- WNT16 -> SFRP5 (ligand-ligand; inhibitory; PMID 12775774)
- WNT16 -> SFRP4 (ligand-ligand; inhibitory; PMID 12775774)
- WNT16 -> SFRP1 (ligand-ligand; inhibitory; PMID 12775774)
- WNT16 -> FRZB (ligand-ligand; inhibitory; PMID 12775774)
- WNT16 -> SFRP2 (ligand-ligand; inhibitory; PMID 12775774)
- WNT16 -> WIF1 (ligand-ligand; inhibitory; PMID 12775774)
- WNT6 -> CER1 (ligand-ligand; inhibitory; PMID 10067895)
- WNT6 -> SFRP5 (ligand-ligand; inhibitory; PMID 12775774)
- WNT6 -> SFRP4 (ligand-ligand; inhibitory; PMID 12775774)
- WNT6 -> SFRP1 (ligand-ligand; inhibitory; PMID 12775774)
- WNT6 -> FRZB (ligand-ligand; inhibitory; PMID 12775774)
- WNT6 -> SFRP2 (ligand-ligand; inhibitory; PMID 12775774)
- WNT6 -> WIF1 (ligand-ligand; inhibitory; PMID 12775774)

Ligand-side genes: DKK1 (Dickkopf-related protein 1); DKK2 (Dickkopf-related protein 2); WNT1 (Proto-oncogene Wnt-1); WNT10A (Protein Wnt-10a); WNT11 (Protein Wnt-11); WNT16 (Protein Wnt-16); WNT2 (Protein Wnt-2); WNT2B (Protein Wnt-2b); WNT3 (Proto-oncogene Wnt-3); WNT3A (Protein Wnt-3a); WNT4 (Protein Wnt-4); WNT5A (Protein Wnt-5a); WNT5B (Protein Wnt-5b); WNT6 (Protein Wnt-6); WNT7A (Protein Wnt-7a); WNT7B (Protein Wnt-7b); WNT8A (Protein Wnt-8a); WNT8B (Protein Wnt-8b); WNT9A (Protein Wnt-9a); WNT9B (Protein Wnt-9b)
Receptor genes: CER1 (Cerberus); FRZB (Secreted frizzled-related protein 3); KREMEN1 (Kremen protein 1); KREMEN2 (Kremen protein 2); LRP6 (Low-density lipoprotein receptor-related protein 6); SFRP1 (Secreted frizzled-related protein 1); SFRP2 (Secreted frizzled-related protein 2); SFRP4 (Secreted frizzled-related protein 4); SFRP5 (Secreted frizzled-related protein 5); WIF1 (Wnt inhibitory factor 1)

Signalling family: Signaling by WNT inhibition